Protein: TAX1BP1 (Tax1 binding protein 1)
Species: Homo sapiens
Database: PhosphoSitePlus regulatory sites
Protein type: Apoptosis
UniProt: Q86VP1

Modified sites with a known effect (3):
- S25 phosphorylation: IFQNVAKsYLPNAHL | domain SKICH | function: molecular association, regulation | process: autophagy, altered | protein binding: NAP1L1 (induced) | PMID 30459273
- S593 phosphorylation: NYKELKRsLENPAER | function: molecular association, regulation; ubiquitination | process: signaling pathway regulation | protein binding: TRAF2 (induced); TRAF6 (induced) | note: regulates NF-kB signaling;  ;  regulates interaction with A20 and Itch via TRAF2 and TRAF6 | PMID 21765415
- S624 phosphorylation: RPPVRVPsWGLEDNV | function: molecular association, regulation; ubiquitination | process: signaling pathway regulation | protein binding: TRAF2 (induced); TRAF6 (induced) | note: regulates NF-kB signaling;  ;  regulates interaction with A20 and Itch via TRAF2 and TRAF6 | PMID 21765415
